MNXR172828: ribosyldihydronicotinamide dehydrogenase (quinone)

Reaction: tretazicar (MNXM1100419) + 1-(beta-D-ribofuranosyl)-1,4-dihydronicotinamide (MNXM6592) = beta-nicotinamide D-riboside (MNXM1101283) + 5-(Aziridin-1-yl)-4-(hydroxyamino)-2-nitrobenzamide (MNXM819768)
Not balanced or not checked.
Compounds:
- tretazicar (MNXM1100419; metacycM:CPD0-2575), C9H8N4O5, charge 0, SMILES NC(=O)C1=C([N+](=O)[O-])C=C([N+](=O)[O-])C(N2CC2)=C1
- 1-(beta-D-ribofuranosyl)-1,4-dihydronicotinamide (MNXM6592; chebi:55458), C11H16N2O5, charge 0, SMILES NC(=O)C1=CN([C@@H]2O[C@H](CO)[C@@H](O)[C@H]2O)C=CC1
- beta-nicotinamide D-riboside (MNXM1101283; chebi:15927), C11H15N2O5, charge 1, SMILES NC(=O)C1=C[N+]([C@@H]2O[C@H](CO)[C@@H](O)[C@H]2O)=CC=C1
- 5-(Aziridin-1-yl)-4-(hydroxyamino)-2-nitrobenzamide (MNXM819768; sabiorkM:31063), C9H10N4O4, charge 0, SMILES N=C(O)C1=CC(N2CC2)=C(NO)C=C1[N+](=O)[O-]
EC numbers: 1.10.5.1 (ribosyldihydronicotinamide dehydrogenase (quinone))

The same reaction in each source database:
- SABIO-RK 15043: 1-(beta-D-Ribofuranosyl)-1,4-dihydronicotinamide + 5-(Aziridin-1-yl)-2,4-dinitrobenzamide = N-Ribosylnicotinamide + 5-(Aziridin-1-yl)-4-(hydroxyamino)-2-nitrobenzamide
